Rcc1l (MGI:MGI:2137600)
GO-CAM causal activity model. Organism: Mus musculus.

Other statements:
- Rcc1l (located in mitochondrion) [PMID 18614015]